scarb2a (ZFIN:ZDB-GENE-020419-29)
GO-CAM causal activity model. Organism: Danio rerio.

Annotated activities:
- scarb2a acts causally upstream of or within notochord development [PMID 26743566]